PCF11 (Homo sapiens): relations recorded in Comparative Toxicogenomics Database

PCF11 is affected by (-)-epigallocatechin 3-gallate [PMID 22079256]; 2-methylcholine [PMID 21179406]; Arsenic [PMID 25304211]; Arsenic Trioxide [PMID 20458559]; FR900359 [PMID 37730182]; Lactic Acid [PMID 30851411]; Resveratrol [PMID 23557933]; Vincristine [PMID 23649840]; acrolein [PMID 32699268]; acrylamide [PMID 32763439]; aflatoxin B1 [PMID 27153756]; alpha-pinene [PMID 32699268]; atrazine [PMID 22378314]; benzo[a]pyrene [PMID 26238291]; benzo[a]pyrene diol epoxide I [PMID 20382639]; cadmium atom [PMID 23369406]; caffeine [PMID 35688186]; cisplatin [PMID 27392435, 27594783]; copper(II) oxide [PMID 22077320]; copper(II) sulfate [PMID 19549813]; coumarin [PMID 35688186]; cyclosporin A [PMID 25562108]; dioxygen [PMID 24236059]; formaldehyde [PMID 20655997]; leflunomide [PMID 28988120].
PCF11 is affected by ozone [PMID 32699268]; potassium chromate [PMID 22079256]; quercetin [PMID 35688186]; sunitinib [PMID 31533062]; urethane [PMID 28818685]; valproic acid [PMID 23179753, 28001369, 29154799]; volatile organic compound [PMID 32699268].